Pathway figure: Tirandamycin biosynthetic pathway (Tam) and structures of tirandamycin derivatives
Paper: Identification of an unexpected shunt pathway product provides new insights into tirandamycin biosynthesis. Xingwang Zhang, et al. Tetrahedron Lett. 2016 Dec 28;57(52):5919-5923. PMC5628624, F1

Caption: Tirandamycin biosynthetic pathway (Tam) and structures of tirandamycin derivatives. The color of the individual starter or extension unit installed by the hybrid PKS-NRPS assembly-line corresponds to the installing module.
